References for The Anion Channel Tweety (Tweety) Family (TC 1.A.48)

He, Y., A.J. Ramsay, M.L. Hunt, A.K. Whitbread, S.A. Myers, and J.D. Hooper. (2008). N-glycosylation analysis of the human Tweety family of putative chloride ion channels supports a penta-spanning membrane arrangement: impact of N-glycosylation on cellular processing of Tweety homologue 2 (TTYH2). Biochem. J. 412: 45-55.
Li, B., C.M. Hoel, and S.G. Brohawn. (2021). Structures of tweety homolog proteins TTYH2 and TTYH3 reveal a Ca-dependent switch from intra- to intermembrane dimerization. Nat Commun 12: 6913.
Sukalskaia, A., M.S. Straub, D. Deneka, M. Sawicka, and R. Dutzler. (2021). Cryo-EM structures of the TTYH family reveal a novel architecture for lipid interactions. Nat Commun 12: 4893.
Suzuki, M. (2006). The Drosophila tweety family: molecular candidates for large-conductance Ca2+-activated Cl- channels. Exp Physiol 91: 141-147.
Suzuki, M. and A. Mizuno. (2004). A novel human Cl- channel family related to Drosophila flightless locus. J. Biol. Chem. 279: 22461-22468.